IolR regulon
Mycobacterium smegmatis str. MC2 155, RegPrecise 3

Biological process: Inositol utilization
Regulator family: GntR/Others
Regulator locus tag: MSMEG_4659
Regulog: IolR - Mycobacteriaceae
Regulator type: Transcription factor
Size: 7 genes in 3 operons
Method: comparative genomics reconstruction; positions are relative to the first gene's start codon

Regulated operons:
- iolR. Sites: CGTCTGTCAAGACTTTGT at -109 (score 3.7); ACTTTGTTCTGACATTCT at -98 (score 5.1). Genes: iolR (MSMEG_4659): Inositol utilization transcriptional regulator, GntR family.
- iolTA-iolTB-iolTC. Site: CTAATGTCATAACAAAGT at -122 (score 4.8). Genes: iolTA (MSMEG_4658): Inositol ABC transport system sugar-binding protein; iolTB (MSMEG_4657): Inositol ABC transport system permease protein; iolTC (MSMEG_4656): Inositol ABC transport system ATP-binding protein.
- iolC-iolJ-iolB. Sites: AGAATGTCAGAACAAAGT at -116 (score 5.1); ACAAAGTCTTGACAGACG at -105 (score 3.7). Genes: iolC (MSMEG_4661): 5-keto-2-deoxygluconokinase (EC 2.7.1.92); iolJ (MSMEG_4662): 5-keto-2-deoxy-D-gluconate-6 phosphate aldolase (EC 4.1.2.29); iolB (MSMEG_4663): 5-deoxy-glucuronate isomerase (EC 5.3.1.-).
